heart_rate_and_stroke_volume_model (CellML model, repository biosimulations/biosimulations-physiome)

The heart rate (HR) and stroke volume output (SVO) are controlled by autonomic stimulation (AUR), by a direct effect of right atrial pressure (PRA) on the sinus rhythm of the heart, and by an effect of any degree of deterioration of the heart (HMD) on heart rate control.
Encapsulation grouping component containing all the components in the Heart Rate and Stroke Volume Model. The inputs and outputs of the Heart Rate and Stroke Volume Model must be passed by this component.
HR1: Calculation of the portion of the heart rate that is controlled by autonomic stimulation. Autonomic input is the variable (AUR).
HR1: Calculation of the portion of the heart rate that is controlled by autonomic stimulation. Autonomic input is the variable (AUR).
HR1A, HR1B, and HR2: Calculation of the portion of the heart rate that is controlled by direct effect of changes in right atrial pressure (PRA) on the sinus nodal rhythm. Block HR1B limits the effect to positive atrial pressure (PRA) values.
HR1A, HR1B, and HR2: Calculation of the portion of the heart rate that is controlled by direct effect of changes in right atrial pressure (PRA) on the sinus nodal rhythm. Block HR1B limits the effect to positive atrial pressure (PRA) values.

Component effect_of_autonomic_stimulation_on_HR
  AUHR = 72 * AUR
Component effect_of_PRA_on_HR
  PRHR = PR1LL^0.5 * 5
Component effect_of_heart_deterioration_on_HR
  HDHR = (HMD - 1) * 0.5 + 1
Component heart_rate
  HR = (AUHR + PRHR) * HDHR
Component stroke_volume_output
  SVO = QLO / HR